Drug: Itolizumab (USAN/INN)
KEGG drug D12426

Properties
Formula: C6440H10020N1714O2023S44
Exact mass: 145144.1591
Mol weight: 145233.68
Type: Peptide Monoclonal antibody
Sequence: (Heavy chain) EVQLVESGGG LVKPGGSLKL SCAASGFKFS RYAMSWVRQA PGKRLEWVAT ISSGGSYIYY PDSVKGRFTI SRDNVKNTLY LQMSSLRSED TAMYYCARRD YDLDYFDSWG QGTLVTVSSA STKGPSVFPL APSSKSTSGG TAALGCLVKD YFPEPVTVSW NSGALTSGVH TFPAVLQSSG LYSLSSVVTV PSSSLGTQTY ICNVNHKPSN TKVDKKVEPK SCDKTHTCPP CPAPELLGGP SVFLFPPKPK DTLMISRTPE VTCVVVDVSH EDPEVKFNWY VDGVEVHNAK TKPREEQYNS TYRVVSVLTV LHQDWLNGKE YKCKVSNKAL PAPIEKTISK AKGQPREPQV YTLPPSRDEL TKNQVSLTCL VKGFYPSDIA VEWESNGQPE NNYKTTPPVL DSDGSFFLYS KLTVDKSRWQ QGNVFSCSVM HEALHNHYTQ KSLSLSPGK (Light chain) DIQMTQSPSS LSASVGDRVT ITCKASRDIR SYLTWYQQKP GKAPKTLIYY ATSLADGVPS RFSGSGSGQD YSLTISSLES DDTATYYCLQ HGESPFTLGS GTKLEIKRTV AAPSVFIFPP SDEQLKSGTA SVVCLLNNFY PREAKVQWKV DNALQSGNSQ ESVTEQDSKD STYSLSSTLT LSKADYEKHK VYACEVTHQG LSSPVTKSFN RGEC (Disulfide bridge: H22-H96, H146-H202, H222-L214, H228-H'228, H231-H'231, H263-H323, H369-H427, H'22-H'96, H'146-H'202, H'222-L'214, H'263-H'323, H'369-H'427, L23-L88, L134-L194, L'23-L'88, L'134-L'194)

Efficacy
Immunomodulator

Targets
CD6 (TP120)

Pathways of the targets
Cell adhesion molecule (CAM) interaction (hsa04514)

Classification
Target-based classification of drugs > Cell surface molecules and ligands > Other cell surface molecules > CD molecules > CD6 (TP120)

Comment
Treatment of autoimmune and inflammatory diseases

Cross-references
CAS: 1116433-11-4
PubChem: 497620839
